Antiandrogens and androgen depleting therapies in prostate cancer: novel agents for an established target
Antiandrogens and androgen depleting therapies in prostate cancer: novel agents for an established target. Yu Chen, et al. Lancet Oncol. 2009 Oct;10(10):981-991. PMC2935850, F3

A) First and second generation non-steroidal antiandrogens as well as the novel compound BMS 641988 share a toliudide backbone with increasing bulk. MDV3100 is a non-steroidal antiandrogen with a thiohydantoin backbone. Cyproterone actetate (CPA), abiraterone, and VN/124-1 are all steroidal compounds similar to progesterone. CPA is an antiandrogen with partial agonist properties; abiraterone is an irreversible inhibitor of CYP17, and VN/124-1 both inhibits both CYP17 and binds AR and causes its degradation. B) The steroid synthesis pathway starts with the generation of pregnenolone from cholesterol. CYP17 and 3β-HSD are present in both adrenal glands and testes and generates weak androgens androsteinedione and DEAS. 17-ketoreductase in the testes further generates testosterone. In peripheral tissues, testosterone is converted to the more potent DHT by 5α-reductase. In CRPC, the enzymes involved in androgen synthesis (CYP17, 3β-HSD, 17-ketoreductase, 5α-reductase) have been found to be cancer cells (, , ).
